Target: FRY
Organism: Homo sapiens
Identifier: Q5TBA9
Protein name: Protein furry homolog

Regulation collected from pathway and interaction resources:
1. E2F4 (Transcription factor E2F4) regulates transcription of FRY [HTRIdb; PMID 17531812]
2. Binding partners, no direction known: YWHAG [DOMINO, SPIKE; PMID 15324660]

Intercellular roles and location: intracellular, transmembrane